# The Membrane Protein Insertion Fusion Partner (MPI-FP) Family (TC 9.A.65)

Transporter Classification Database family. Class 9: Incompletely Characterized Transport Systems; subclass 9.A: Recognized transporters of unknown biochemical mechanism.

Studies of membrane proteins have been hampered by the difficulties associated with obtaining sufficient amounts of protein. Jung et al. 2015 reported a membrane protein expression system that uses the major envelope protein (P9) of phage phi6 as an N-terminal fusion partner. Pseudomonas phage membrane protein P9 facilitated the integration of human proteins into the Escherichia coli cell membrane. This system was used to produce various multi-pass transmembrane proteins, including G-protein-coupled receptors, transporters, and ion channels of human origin. Green fluorescent protein fusions were used to confirm the correct folding of the expressed proteins. Of the 14 membrane proteins tested, eight were highly expressed, three were moderately expressed, and three were poorly expressed in E. coli. Seven of the eight highly expressed proteins could be purified after extraction with the mild detergent lauryldimethylamine-oxide. Although a few proteins have previously been developed as fusion partners to augment membrane protein production, the major envelope protein, P9, may be better suited to the efficient expression of eukaryotic transmembrane proteins in E. coli (Jung et al. 2015).